Organism: Arabidopsis thaliana
Source: PlantGSEA

Genes (94):
- AT2G41410 (Calcium-binding EF-hand family protein)
- CYP83B1 (cytochrome P450, family 83, subfamily B, polypeptide 1)
- TIFY10B (TIFY domain/Divergent CCT motif family protein)
- ERF104 (ethylene response factor 104)
- CZF1 (zinc finger (CCCH-type) family protein)
- PUP18 (purine permease 18)
- MYC2 (Basic helix-loop-helix (bHLH) DNA-binding family protein)
- RCA (rubisco activase)
- BPS1 (BPS1-like protein (DUF793))
- AT5G03430 (phosphoadenosine phosphosulfate (PAPS) reductase family protein)
- SIP2 (seed imbibition 2)
- AT4G02200 (Drought-responsive family protein)
- NUDT4 (nudix hydrolase homolog 4)
- BT4 (BTB and TAZ domain protein 4)
- CYP707A1 (cytochrome P450, family 707, subfamily A, polypeptide 1)
- GAE1 (UDP-D-glucuronate 4-epimerase 1)
- MPK3 (mitogen-activated protein kinase 3)
- MIOX2 (myo-inositol oxygenase 2)
- ERF-1 (ethylene responsive element binding factor 1)
- RDUF2 (zinc finger (C3HC4-type RING finger) family protein)
- MO1 (monooxygenase 1)
- AT2G41640 (Glycosyltransferase family 61 protein)
- TCH2 (EF hand calcium-binding protein family)
- SYP122 (syntaxin of plants 122)
- NAC102 (NAC domain containing protein 102)
- WRKY17 (WRKY DNA-binding protein 17)
- ATL2 (TOXICOS EN LEVADURA 2)
- EXL2 (EXORDIUM like 2)
- AT1G49500 (transcription initiation factor TFIID subunit 1b-like protein)
- TET8 (tetraspanin8)
- AT4G32020 (serine/arginine repetitive matrix-like protein)
- GDPD2 (PLC-like phosphodiesterases superfamily protein)
- AT4G27280 (Calcium-binding EF-hand family protein)
- WRKY11 (WRKY DNA-binding protein 11)
- AT3G55240 (Plant protein 1589 of unknown function)
- BME3 (Plant-specific GATA-type zinc finger transcription factor family protein)
- AT5G19190 (uncharacterized protein)
- JAZ1 (jasmonate-zim-domain protein 1)
- AT1G25550 (myb-like transcription factor family protein)
- AT5G62570 (Calmodulin binding protein-like protein)
- HB6 (homeobox protein 6)
- AT2G32150 (Haloacid dehalogenase-like hydrolase (HAD) superfamily protein)
- CYCA3;2 (cyclin-dependent protein kinase 3;2)
- GSTU5 (glutathione S-transferase tau 5)
- BT2 (BTB and TAZ domain protein 2)
- DIC2 (dicarboxylate carrier 2)
- IP5PII (myo-inositol polyphosphate 5-phosphatase 2)
- APRL7 (APR-like 7)
- AT2G35260 (CAAX protease self-immunity protein)
- LBD41 (LOB domain-containing protein 41)
- CCL (CCR-like protein)
- SAP7 (A20/AN1-like zinc finger family protein)
- NIA2 (nitrate reductase 2)
- GTR1 (Major facilitator superfamily protein)
- SCL13 (SCARECROW-like 13)
- AT1G69890 (actin cross-linking protein (DUF569))
- AT2G26190 (calmodulin-binding family protein)
- RAV1 (uncharacterized protein)
- RAP2.4 (uncharacterized protein)
- IGMT1 (O-methyltransferase family protein)
- AT5G56190 (Transducin/WD40 repeat-like superfamily protein)
- PYL5 (Polyketide cyclase/dehydrase and lipid transport superfamily protein)
- AT5G07580 (ethylene-responsive transcription factor)
- AT4G01870 (tolB protein-like protein)
- ZAT6 (6)
- AT3G19680 (hypothetical protein (DUF1005))
- IGMT4 (O-methyltransferase family protein)
- HSPRO2 (ortholog of sugar beet HS1 PRO-1 2)
- AT1G75800 (Pathogenesis-related thaumatin superfamily protein)
- JAZ6 (jasmonate-zim-domain protein 6)
- AT3G56880 (VQ motif-containing protein)
- CMPG1 (CYS, MET, PRO, and GLY protein 1)
- PP2CA (protein phosphatase 2CA)
- EBF2 (EIN3-binding F box protein 2)
- LOX3 (lipoxygenase 3)
- AT4G29950 (Ypt/Rab-GAP domain of gyp1p superfamily protein)
- AT1G32920 (uncharacterized protein)
- J8 (Chaperone DnaJ-domain superfamily protein)
- AT3G15450 (aluminum induced protein with YGL and LRDR motifs)
- IWS1 (Transcription elongation factor (TFIIS) family protein)
- SAP5 (A20/AN1-like zinc finger family protein)
- PHI-1 (Phosphate-responsive 1 family protein)
- AT4G32060 (calcium-binding EF hand family protein)
- AT4G34150 (Calcium-dependent lipid-binding (CaLB domain) family protein)
- AT1G75900 (GDSL-like Lipase/Acylhydrolase superfamily protein)
- AT3G56360 (uncharacterized protein)
- IAA2 (indole-3-acetic acid inducible 2)
- EXLA1 (expansin-like A1)
- SAG21 (senescence-associated gene 21)
- ERF4 (ethylene responsive element binding factor 4)
- AT3G62550 (Adenine nucleotide alpha hydrolases-like superfamily protein)
- AT5G61590 (Integrase-type DNA-binding superfamily protein)
- SRC2 (soybean gene regulated by cold-2)
- CAF1a (Polynucleotidyl transferase, ribonuclease H-like superfamily protein)

Arabidopsis thaliana genes with unsTable transcripts (atGUTs) (TableS2 PubmedID:12167669)

Gene set: GUTIERREZ_UNSTABLE-ATGUTS_DIFF
mRNA degraDation provides a powerful means for controlling gene expression during growth, development, and many physiological transitions in plants and other systems. Rates of decay help define the steady state levels to which transcripts accumulate in the cytoplasm and determine the speed with which these levels change in response to the appropriate signals. When fast responses are to be achieved, rapid decay of mRNAs is necessary. Accordingly, genes with unsTable transcripts often encode proteins that play important regulatory roles. Although detailed studies have been carried out on individual genes with unsTable transcripts, there is limited knowledge regarding their nature and associations from a genomic perspective, or the physiological significance of rapid mRNA turnover in intact organisms. To address these problems, we have applied cDNA microarray analysis to identify and characterize genes with unsTable transcripts in Arabidopsis thaliana (atGUTs). Our studies showed that at least 1% of the 11,521 clones represented on Arabidopsis Functional Genomics Consortium microarrays correspond to transcripts that are rapidly degraded, with estimated half-lives of less than 60 min. atGUTs encode proteins that are predicted to participate in a broad range of cellular processes, with transcriptional functions being over-represented relative to the whole Arabidopsis genome annotation. Analysis of public microarray expression Data for these genes argues that mRNA instability is of high significance during plant responses to mechanical stimulation and is associated with specific genes controlled by the circadian clock
Authors: Liming Lai and Xijin Ge
Collection: Literature
